Organism: Homo sapiens

Regulation collected from pathway and interaction resources:
CSNK1A1 (Casein kinase I isoform alpha) acts on [this gene product] [ACSN, PhosphoSite, iPTMnet; PMID 11980723, 15121840, 16511445, 21233202, 7641885, 18411282]
ABL1 (Tyrosine-protein kinase ABL1) acts on [this gene product] [PhosphoSite, iPTMnet; PMID 20080774, 30190682]
ATM (Serine-protein kinase ATM) activates [this gene product] [BioGRID, PhosphoPoint, PhosphoSite, RLIMS-P, SIGNOR, SPIKE, Wang, iPTMnet, phosphoELM; PMID 15840767, 15173573]
CDK1 (Cyclin-dependent kinase 1) activates [this gene product] [SIGNOR, iPTMnet; PMID 21209322]
CDK5 (Cyclin-dependent kinase 5) activates [this gene product] [HPRD, PhosphoSite, REACH, RLIMS-P, SIGNOR, dbPTM, iPTMnet; PMID 21209322]
CSNK1A1L (Casein kinase I isoform alpha-like) activates [this gene product] [ELM, PhosphoSite, SIGNOR, iPTMnet; PMID 18411282]
DDX17+DDX5 complex activates [this gene product] [SIGNOR; PMID 22266867]
FOS (Protein c-Fos) activates [this gene product] [SPIKE; PMID 18056707]
JUN (Transcription factor Jun) activates [this gene product] [SPIKE; PMID 18056707]
PTPN6 (Tyrosine-protein phosphatase non-receptor type 6) inhibits [this gene product] [DEPOD, InnateDB, IntAct, SIGNOR; PMID 20351292]
Signalling regulators without a cited paper, each activates [this gene product]: CHP1, CHP2, PPP3CA, PPP3CB, PPP3CC, PPP3R1, PPP3R2 [Wang]
Signalling regulators without a cited paper, each inhibits [this gene product]: GSK3B [Wang]
AR (Androgen receptor) regulates transcription of [this gene product] [HTRIdb; PMID 20610535]
FOXP3 (Forkhead box protein P3) regulates transcription of [this gene product] [HTRIdb; PMID 20554955]
SOX17 (Transcription factor SOX-17) represses transcription of [this gene product] [ExTRI, NTNU.Curated, TRRUST, DoRothEA confidence D; PMID 24407731]
hsa-miR-107 targets the mRNA of [this gene product] [miRTarBase; PMID 36934264]
hsa-miR-211 targets the mRNA of [this gene product] [miRTarBase; PMID 24039954]
hsa-miR-223-3p targets the mRNA of [this gene product] [miRTarBase; PMID 33373321]
hsa-miR-486 targets the mRNA of [this gene product] [miRTarBase; PMID 33939247]
Phosphorylation at Thr135 by CDK5 [PhosphoSite, REACH, RLIMS-P, SIGNOR, dbPTM; PMID 21209322]; CDK1 [SIGNOR; PMID 21209322]
Dephosphorylation at Tyr143 by PTPN6 [DEPOD, SIGNOR; PMID 20351292]
Phosphorylation at Tyr143 by PTPN6 [SIGNOR; PMID 20351292]; ABL1 [PhosphoSite]
Phosphorylation at Thr153 by CDK5 [HPRD, PhosphoSite]
Phosphorylation at Ser158 by CSNK1A1L [PhosphoSite, SIGNOR; PMID 18411282]; CSNK1A1 [PhosphoSite]
Phosphorylation at Tyr161 by ABL1 [PhosphoSite]
Phosphorylation at Ser176 by CSNK1A1L [PhosphoSite]; CSNK1A1 [PhosphoSite]
Phosphorylation at Ser1197 by ATM [KEA, PhosphoSite, RLIMS-P, SIGNOR, phosphoELM; PMID 15173573]
Phosphorylation at Ser1215 by ATM [PhosphoSite, phosphoELM]
Phosphorylation at Ser1247 by ATM [KEA, PhosphoSite, SIGNOR, phosphoELM; PMID 15173573]
Phosphorylation at Ser1265 by ATM [PhosphoSite, phosphoELM]
Phosphorylation at Ser1367 by ATM [KEA, PhosphoSite, SIGNOR, phosphoELM; PMID 15173573]
Phosphorylation at Ser1385 by ATM [PhosphoSite, phosphoELM]
Binding partners, no direction known: [this gene product] [HINT, HPRD; PMID 11485737, 11780147]; TBC1D4 [HPRD, SPIKE; PMID 12421765, 17145710]

Intercellular roles and location: intracellular

Target: NFAT5
Identifier: O94916
Protein name: Nuclear factor of activated T-cells 5